Relations of Homo sapiens LINC03122 in Comparative Toxicogenomics Database, through Pathway Commons

LINC03122 is affected by (+)-catechin [PMID 24763279]; 4,4'-sulfonyldiphenol [PMID 30616060]; S-(1,2-dichlorovinyl)-L-cysteine [PMID 35811015]; benzo[a]pyrene [PMID 27901495]; bisphenol A [PMID 31601247]; fulvestrant [PMID 31601247]; lipopolysaccharide [PMID 35811015]; valproic acid [PMID 29154799].